Ephedrine
Homo sapiens, Comparative Toxicogenomics Database, MeSH D004809

Ephedrine results in increased expression of mRNA:
- FOS (PMID 12730611)

Interactions in context:
- Ephedrine inhibits the reaction [Bleomycin results in increased expression of ACTA2 mRNA] (PMID 37778983)
- Ephedrine inhibits the reaction [Bleomycin results in increased expression of ACTA2 protein] (PMID 37778983)
- [Ephedrine co-treated with Caffeine] results in increased expression of APOA1 protein (PMID 16324916)
- [Ephedrine co-treated with Caffeine] results in decreased expression of APOA2 protein (PMID 16324916)
- [Ephedrine co-treated with Caffeine] results in decreased expression of APOB protein (PMID 16324916)
- [Ephedrine co-treated with Caffeine co-treated with Pioglitazone] results in increased expression of APOC1 protein (PMID 16324916)
- [Ephedrine co-treated with Caffeine co-treated with Pioglitazone] results in decreased expression of APOC2 protein (PMID 16324916)
- [Ephedrine co-treated with Caffeine co-treated with Pioglitazone] results in decreased expression of APOC3 protein (PMID 16324916)
- Ephedrine inhibits the reaction [Bleomycin results in decreased expression of CDH1 mRNA] (PMID 37778983)
- Ephedrine inhibits the reaction [Bleomycin results in decreased expression of CDH1 protein] (PMID 37778983)
- Ephedrine inhibits the reaction [Bleomycin results in increased secretion of CXCL8 protein] (PMID 37778983)
- Ephedrine inhibits the reaction [Bleomycin results in increased secretion of IL6 protein] (PMID 37778983)
- Ephedrine inhibits the reaction [Bleomycin results in increased expression of KEAP1 protein] (PMID 37778983)
- Ephedrine inhibits the reaction [Bleomycin results in decreased expression of KRT8 mRNA] (PMID 37778983)
- Ephedrine inhibits the reaction [Bleomycin results in decreased expression of KRT8 protein] (PMID 37778983)
- Ephedrine inhibits the reaction [Bleomycin results in decreased expression of NFE2L2 protein] (PMID 37778983)
- Ephedrine inhibits the reaction [Bleomycin results in increased phosphorylation of RELA protein] (PMID 37778983)
- Ephedrine inhibits the reaction [Bleomycin results in increased secretion of TNF protein] (PMID 37778983)
- Ephedrine inhibits the reaction [Bleomycin results in increased expression of VIM mRNA] (PMID 37778983)
- Ephedrine inhibits the reaction [Bleomycin results in increased expression of VIM protein] (PMID 37778983)

Effects on cell and tissue processes:
- Ephedrine results in increased detection of oxidative stress, in Hepatic Stellate Cells, Cell Line, Mitochondria (PMID 28717105)
- PRKN protein affects the reaction [Ephedrine results in increased detection of oxidative stress], in Hepatic Stellate Cells, Cell Line, Mitochondria (PMID 28717105)
- Ephedrine results in increased lipid catabolic process, in Adipocytes, Cells, Cultured (PMID 8429757)
- Ephedrine results in decreased mitochondrion organization, in Hepatic Stellate Cells, Cell Line, Mitochondria (PMID 28717105)
- PRKN protein affects the reaction [Ephedrine results in decreased mitochondrion organization], in Hepatic Stellate Cells, Cell Line, Mitochondria (PMID 28717105)
- Ephedrine inhibits the reaction [Bleomycin results in increased negative regulation of cell growth], in Epithelial Cells, Lung (PMID 37778983)
- Ephedrine affects positive regulation of autophagosome maturation, in Hepatic Stellate Cells, Cell Line, Mitochondria (PMID 28717105)
- PRKN protein affects the reaction [Ephedrine affects positive regulation of autophagosome maturation], in Hepatic Stellate Cells, Cell Line, Mitochondria (PMID 28717105)
- Ephedrine inhibits the reaction [Bleomycin results in increased positive regulation of inflammatory response], in Epithelial Cells, Lung (PMID 37778983)
- Ephedrine inhibits the reaction [Bleomycin results in increased positive regulation of reactive oxygen species biosynthetic process], in Epithelial Cells, Lung (PMID 37778983)
- [Caffeine co-treated with Ephedrine] affects regulation of blood pressure, in Cardiovascular System (PMID 15060505)
- Ephedrine affects regulation of blood pressure, in Cardiovascular System (PMID 8330851)
- Ephedrine results in increased regulation of blood pressure, in Blood Vessels (PMID 16297755)
- Ephedrine results in increased regulation of blood pressure, in Arteries (PMID 18806043)
- [Phenylephrine co-treated with Ephedrine] results in increased regulation of blood pressure, in Arteries (PMID 18806043)
- [Phenylephrine co-treated with Fludrocortisone co-treated with Ephedrine co-treated with Yohimbine] results in increased regulation of blood pressure, in Blood Vessels (PMID 10369619)
- [Caffeine co-treated with Ephedrine] results in increased regulation of heart rate, in Cardiovascular System (PMID 15060505)
- [Ephedrine co-treated with Phenylephrine] affects regulation of heart rate, in Heart (PMID 18806043)
- Ephedrine results in increased regulation of heart rate, in Cardiovascular System (PMID 15060505)
- Ephedrine affects regulation of mitochondrial membrane potential, in Hepatic Stellate Cells, Cell Line, Mitochondria (PMID 28717105)
- PRKN protein affects the reaction [Ephedrine affects regulation of mitochondrial membrane potential], in Hepatic Stellate Cells, Cell Line, Mitochondria (PMID 28717105)
